glutamyl-tRNA(Gln) amidotransferase subunit F
KEGG ortholog K03865
Symbol: GTF1
EC: 6.3.5.7

Reactions catalysed:
  Glutaminyl-tRNA + L-Glutamate + Orthophosphate + ADP <=> L-Glutamyl-tRNA(Gln) + L-Glutamine + ATP + H2O (R03905)

Pathways:
  Aminoacyl-tRNA biosynthesis (map00970)
  Metabolic pathways (map01100)

Functional classification:
  Enzymes > 6. Ligases > 6.3  Forming carbon-nitrogen bonds > 6.3.5  Carbon-nitrogen ligases with glutamine as amido-N-donor > 6.3.5.7  glutaminyl-tRNA synthase (glutamine-hydrolysing)

Genes in model organisms:
  Saccharomyces cerevisiae (budding yeast): GTF1

Cross-references:
  GO: 0050567

References:
  Barros MH et al. Characterization of Gtf1p, the connector subunit of yeast mitochondrial tRNA-dependent amidotransferase. J Biol Chem 286:32937-47 (2011) doi:10.1074/jbc.M111.265371
